(R)-pantothenate biosynthesis in Clostridium botulinum (strain ATCC 19397 / Type A)

Class: Cofactor biosynthesis

Sub-pathway: (R)-pantoate from 3-methyl-2-oxobutanoate
Step 1 of 2: 3-methyl-2-oxobutanoate hydroxymethyltransferase, gene panB (CLB_0458), UniProt A7FR60, EC 2.1.2.11
  (6R)-5,10-methylene-5,6,7,8-tetrahydrofolate + 3-methyl-2-oxobutanoate + H2O = 2-dehydropantoate + (6S)-5,6,7,8-tetrahydrofolate [RHEA:11824]
  Cofactors: Mg(2+)
  Location: Cytoplasm
  Function: Catalyzes the reversible reaction in which hydroxymethyl group from 5,10-methylenetetrahydrofolate is transferred onto alpha-ketoisovalerate to form ketopantoate.
  Evidence for the pathway: by sequence model

Sub-pathway: beta-alanine from L-aspartate
Step 1 of 1: Aspartate 1-decarboxylase, gene panD (CLB_0456), UniProt A7FR58, EC 4.1.1.11
  L-aspartate + H(+) = beta-alanine + CO2 [RHEA:19497]
  Cofactors: pyruvate
  Location: Cytoplasm
  Evidence for the pathway: by sequence model

Sub-pathway: (R)-pantothenate from (R)-pantoate and beta-alanine
Step 1 of 1: Pantothenate synthetase, gene panC (CLB_0457), UniProt A7FR59, EC 6.3.2.1
  (R)-pantoate + beta-alanine + ATP = (R)-pantothenate + AMP + diphosphate + H(+) [RHEA:10912]
  Location: Cytoplasm
  Evidence for the pathway: by sequence model
